7-cyano-7-deazaguanine biosynthesis in Actinobacillus pleuropneumoniae serotype 7 (strain AP76)

Class: Purine metabolism

Member: 7-cyano-7-deazaguanine synthase, gene queC (APP7_1153), UniProt B3H1X8, EC 6.3.4.20
  7-carboxy-7-carbaguanine + NH4(+) + 2 ATP => 7-cyano-7-carbaguanine + 2 AMP + 2 diphosphate + 2 H(+) [RHEA:27982]
  7-carboxy-7-carbaguanine + ATP + H(+) => 7-carboxyadenylyl-7-carbaguanine + diphosphate [RHEA:85175]
  7-carboxyadenylyl-7-carbaguanine + NH4(+) => 7-amido-7-carbaguanine + AMP + 2 H(+) [RHEA:85179]
  7-amido-7-carbaguanine + ATP => 7-iminomethyladenylyl-7-carbaguanine + diphosphate [RHEA:85183]
  7-iminomethyladenylyl-7-carbaguanine => 7-cyano-7-carbaguanine + AMP + H(+) [RHEA:85187]
  Cofactors: Zn(2+)
  Function: Catalyzes the ATP-dependent conversion of 7-carboxy-7-deazaguanine (CDG) to 7-cyano-7-deazaguanine (preQ(0)).
  Evidence for the pathway: by sequence model
